Left side:
- 6 x ATP [ATP(4−)]: CHEBI:30616; formula C10H12N5O13P3, charge -4; SMILES Nc1ncnc2c1ncn2[C@@H]1O[C@H](COP(=O)([O-])OP(=O)([O-])OP(=O)([O-])[O-])[C@@H](O)[C@H]1O
Right side:
- cyclic hexaadenylate [cyclic hexaadenylate(6−)]: CHEBI:142456; formula C60H66N30O36P6, charge -6; SMILES Nc1ncnc2c1ncn2[C@@H]1O[C@@H]2COP(=O)([O-])O[C@H]3[C@@H](O)[C@H](n4cnc5c(N)ncnc54)O[C@@H]3COP(=O)([O-])O[C@H]3[C@@H](O)[C@H](n4cnc5c(N)ncnc54)O[C@@H]3COP(=O)([O-])O[C@H]3[C@@H](O)[C@H](n4cnc5c(N)ncnc54)O[C@@H]3COP(=O)([O-])O[C@H]3[C@@H](O)[C@H](n4cnc5c(N)ncnc54)O[C@@H]3COP(=O)([O-])O[C@H]3[C@@H](O)[C@H](n4cnc5c(N)ncnc54)O[C@@H]3COP(=O)([O-])O[C@H]2[C@H]1O
- 6 x diphosphate [diphosphate(3−)]: CHEBI:33019; formula HO7P2, charge -3; SMILES O=P([O-])([O-])OP(=O)([O-])O
Reaction SMILES (left to right): NC1=NC=NC2=C1N=CN2[C@@H]1O[C@H](COP(=O)([O-])OP(=O)([O-])OP(=O)([O-])[O-])[C@@H](O)[C@H]1O.NC1=NC=NC2=C1N=CN2[C@@H]1O[C@H](COP(=O)([O-])OP(=O)([O-])OP(=O)([O-])[O-])[C@@H](O)[C@H]1O.NC1=NC=NC2=C1N=CN2[C@@H]1O[C@H](COP(=O)([O-])OP(=O)([O-])OP(=O)([O-])[O-])[C@@H](O)[C@H]1O.NC1=NC=NC2=C1N=CN2[C@@H]1O[C@H](COP(=O)([O-])OP(=O)([O-])OP(=O)([O-])[O-])[C@@H](O)[C@H]1O.NC1=NC=NC2=C1N=CN2[C@@H]1O[C@H](COP(=O)([O-])OP(=O)([O-])OP(=O)([O-])[O-])[C@@H](O)[C@H]1O.NC1=NC=NC2=C1N=CN2[C@@H]1O[C@H](COP(=O)([O-])OP(=O)([O-])OP(=O)([O-])[O-])[C@@H](O)[C@H]1O>>[H][C@@]12COP(=O)([O-])O[C@@]3([H])[C@@H](O)[C@]([H])(N4/C=N\C5=C4N=CN=C5N)O[C@]3([H])COP(=O)([O-])O[C@@]3([H])[C@@H](O)[C@]([H])(N4/C=N\C5=C4N=CN=C5N)O[C@]3([H])COP(=O)([O-])O[C@@]3([H])[C@@H](O)[C@]([H])(N4/C=N\C5=C4N=CN=C5N)O[C@]3([H])COP(=O)([O-])O[C@@]3([H])[C@@H](O)[C@]([H])(N4/C=N\C5=C4N=CN=C5N)O[C@]3([H])COP(=O)([O-])O[C@@]3([H])[C@@H](O)[C@]([H])(N4/C=N\C5=C4N=CN=C5N)O[C@]3([H])COP(=O)([O-])O[C@@]1([H])[C@@H](O)[C@]([H])(N1C=NC3=C1N=CN=C3N)O2.O=P([O-])([O-])OP(=O)([O-])O.O=P([O-])([O-])OP(=O)([O-])O.O=P([O-])([O-])OP(=O)([O-])O.O=P([O-])([O-])OP(=O)([O-])O.O=P([O-])([O-])OP(=O)([O-])O.O=P([O-])([O-])OP(=O)([O-])O
Status: approved, chemically balanced.

Enzymes curated in Swiss-Prot (2 proteins, 2 organisms):
- Enterococcus italicus (strain DSM 15952 / CCUG 50447 / LMG 22039 / TP 1.5): cas10, CRISPR system single-strand-specific deoxyribonuclease Cas10/Csm1 (subtype III-A) (E6LHV7; experimental; PMID:28722012)
- Streptococcus thermophilus: cas10, CRISPR system single-strand-specific deoxyribonuclease Cas10/Csm1 (subtype III-A) (A0A0A7HFE1; experimental; PMID:28663439)

Literature: PMID:28663439, PMID:28722012

These participants make up RHEA:58276: 6 ATP = cyclic hexaadenylate + 6 diphosphate
